ModelSEED biochemistry: compounds

N-(2-hydroxypentadecanoyl)-4-hydroxysphinganine (cpd25286): formula C33H67NO5, charge 0, mass 557.0; SMILES CCCCCCCCCCCCCC[C@@H](O)[C@@H](O)[C@H](CO)NC(=O)C(O)CCCCCCCCCCCCC; InChIKey GBZONYOEPVAVLC-PKCBJEQGSA-N; synonyms N-(2-hydroxypentadecanoyl)-phytosphingosine; phytosphingosine-2-hydroxy-15:0, ceramide; MetaCyc CPD-8451
N-(2-hydroxyhexadecanoyl)-4-hydroxysphinganine (cpd25287): formula C34H69NO5, charge 0, mass 571.0; SMILES CCCCCCCCCCCCCCC(O)C(=O)N[C@@H](CO)[C@H](O)[C@H](O)CCCCCCCCCCCCCC; InChIKey RHIXBFQKTNYVCX-KHDKDNTOSA-N; synonyms N-(2-hydroxyhexadecanoyl)-phytosphingosine; phytosphingosine-2-hydroxy-16:0, ceramide; MetaCyc CPD-8452
N-(2-hydroxyoctadecanoyl)-4-hydroxysphinganine (cpd25288): formula C36H73NO5, charge 0, mass 599.0; SMILES CCCCCCCCCCCCCCCCC(O)C(=O)N[C@@H](CO)[C@H](O)[C@H](O)CCCCCCCCCCCCCC; InChIKey BBAFBDLICMHBNU-MFZOPHKMSA-N; synonyms N-(2-hydroxyoctadecanoyl)-phytosphingosine; phytosphingosine-2-hydroxy-18:0, ceramide; MetaCyc CPD-8453
N-(2-hydroxynonadecanoyl)-4-hydroxysphinganine (cpd25289): formula C37H75NO5, charge 0, mass 613.0; SMILES CCCCCCCCCCCCCCCCCC(O)C(=O)N[C@@H](CO)[C@H](O)[C@H](O)CCCCCCCCCCCCCC; InChIKey BMTREWGCAFXASG-ADYMWVAKSA-N; synonyms N-(2-hydroxynonadecanoyl)-phytosphingosine; phytosphingosine-2-hydroxy-19:0, ceramide; MetaCyc CPD-8454
N-(2-hydroxyicosanoyl)-4-hydroxysphinganine (cpd25290): formula C38H77NO5, charge 0, mass 627.0; SMILES CCCCCCCCCCCCCCCCCCC(O)C(=O)N[C@@H](CO)[C@H](O)[C@H](O)CCCCCCCCCCCCCC; InChIKey RYCCNLKFNBMCIU-FXKDJHKMSA-N; synonyms N-(2-hydroxyicosanoyl)-phytosphingosine; phytosphingosine-2-hydroxy-20:0, ceramide; MetaCyc CPD-8455
N-(2-hydroxydocosanoyl)-4-hydroxysphinganine (cpd25291): formula C40H81NO5, charge 0, mass 655.0; SMILES CCCCCCCCCCCCCCCCCCCCC(O)C(=O)N[C@@H](CO)[C@H](O)[C@H](O)CCCCCCCCCCCCCC; InChIKey XJDLBNONNWFVMN-JTSUEBPGSA-N; synonyms N-(2-hydroxydocosanoyl)-phytosphingosine; phytosphingosine-2-hydroxy-22:0, ceramide; MetaCyc CPD-8456
N-(2-hydroxytricosanoyl)-4-hydroxysphinganine (cpd25292): formula C41H83NO5, charge 0, mass 669.0; SMILES CCCCCCCCCCCCCCCCCCCCCC(O)C(=O)N[C@@H](CO)[C@H](O)[C@H](O)CCCCCCCCCCCCCC; InChIKey LXCDJSOYWPJYDC-JBIFUTELSA-N; synonyms N-(2-hydroxytricosanoyl)-phytosphingosine; phytosphingosine-2-hydroxy-23:0, ceramide; MetaCyc CPD-8457
N-(2-hydroxytetracosanoyl)-4-hydroxysphinganine (cpd25293): formula C42H85NO5, charge 0, mass 683.0; SMILES CCCCCCCCCCCCCCCCCCCCCC[C@H](O)C(=O)N[C@@H](CO)[C@H](O)[C@H](O)CCCCCCCCCCCCCC; InChIKey ZFUXWVVVWGWGPQ-XRFUAQTBSA-N; synonyms N-(2-hydroxytetracosanoyl)-phytosphingosine; Cer 6; ceramide 6; ceramide C (C24); ceramide-3 (C24); phytosphingosine-2-hydroxy-24:0, ceramide; MetaCyc CPD-8458
N-(2-hydroxypentacosanoyl)-4-hydroxysphinganine (cpd25294): formula C43H87NO5, charge 0, mass 697.0; SMILES CCCCCCCCCCCCCCCCCCCCCCCC(O)C(=O)N[C@@H](CO)[C@H](O)[C@H](O)CCCCCCCCCCCCCC; InChIKey YADUGDLSXPPFIP-DGJMNPOFSA-N; synonyms N-(2-hydroxypentacosanoyl)-phytosphingosine; phytosphingosine-2-hydroxy-25:0, ceramide; MetaCyc CPD-8459
N-(2-hydroxyhexacosanoyl)-4-hydroxysphinganine (cpd25295): formula C44H89NO5, charge 0, mass 711.0; SMILES CCCCCCCCCCCCCCCCCCCCCCCCC(O)C(=O)NC(CO)C(O)C(O)CCCCCCCCCCCCCC; InChIKey XNLFLZXNXQVPII-UHFFFAOYSA-N; synonyms N-(2-hydroxyhexacosanoyl)-phytosphingosine; Phytosphingosine-2-hydroxy-26:0, ceramide; MetaCyc CPD-8460
2-hydroxytridecanoate (cpd25303): formula C13H25O3, charge -1, mass 230.0; SMILES CCCCCCCCCCCC(O)C(=O)[O-]; InChIKey KCEUZVYQPROALO-UHFFFAOYSA-M; synonyms 2-hydroxytridecanoic acid; MetaCyc CPD-8469
2-hydroxytricosanoate (cpd25304): formula C23H45O3, charge -1, mass 370.0; SMILES CCCCCCCCCCCCCCCCCCCCCC(O)C(=O)[O-]; InChIKey JZWLIRVAYJRWLN-UHFFFAOYSA-M; synonyms 2-hydroxytricosanoic acid; MetaCyc CPD-8470
2-hydroxypentacosanoate (cpd25306): formula C25H49O3, charge -1, mass 398.0; SMILES CCCCCCCCCCCCCCCCCCCCCCCC(O)C(=O)[O-]; InChIKey CUSDWPFQTXVFJL-UHFFFAOYSA-M; synonyms 2-hydroxypentacosanoic acid; MetaCyc CPD-8474
2-anthraquinonecarboxylic acid (cpd25309): formula C15H7O4, charge -1, mass 252.0; SMILES O=C([O-])c1ccc2c(c1)C(=O)c1ccccc1C2=O; InChIKey ASDLSKCKYGVMAI-UHFFFAOYSA-M; synonyms 2-carboxyanthraquinone; 2-carboxyl-9,10-anthraquinone; anthraquinone-2-carboxyate; anthraquinone-2-carboxylate; beta-anthraquinonecarboxylic acid; MetaCyc CPD-8479
8-[(carboxymethyl)amino]-8-oxo-octanoic acid (cpd25310): formula C10H15NO5, charge -2, mass 231.0; SMILES O=C([O-])CCCCCCC(=O)NCC(=O)[O-]; InChIKey HXATVKDSYDWTCX-UHFFFAOYSA-L; synonyms suberyl glycine; MetaCyc CPD-8484
3-Hydroxy-4-methoxybenzaldehyde (cpd25311): formula C8H8O3, charge 0, mass 152.0; SMILES COc1ccc(C=O)cc1O; InChIKey JVTZFYYHCGSXJV-UHFFFAOYSA-N; synonyms 3-Hydroxy-p-anisaldehyde; Isovanilline; isovanillin; MetaCyc CPD-8489
4-heptacosene-2-one (cpd25312): formula C27H52O, charge 0, mass 392.0; SMILES CCCCCCCCCCCCCCCCCCCCCC/C=C/CC(C)=O; InChIKey MKBSIEWBLINFOS-OCOZRVBESA-N; MetaCyc CPD-8492
4-nonacosene-2-one (cpd25313): formula C29H56O, charge 0, mass 420.0; SMILES CCCCCCCCCCCCCCCCCCCCCCCC/C=C/CC(C)=O; InChIKey HDRJGTJDEUIPPK-CYYJNZCTSA-N; MetaCyc CPD-8493
4-pentacosene-2-one (cpd25314): formula C25H48O, charge 0, mass 364.0; SMILES CCCCCCCCCCCCCCCCCCCC/C=C/CC(C)=O; InChIKey PFMLYZOKWAYIBG-GHVJWSGMSA-N; MetaCyc CPD-8494
6-hentriacotene-2-one (cpd25315): formula C31H60O, charge 0, mass 448.0; SMILES CCCCCCCCCCCCCCCCCCCCCCCC/C=C/CCCC(C)=O; InChIKey MFOXXIXJPXEQEN-CYYJNZCTSA-N; MetaCyc CPD-8495
6-nonacosene-2-one (cpd25316): formula C29H56O, charge 0, mass 420.0; SMILES CCCCCCCCCCCCCCCCCCCCCC/C=C/CCCC(C)=O; InChIKey RTIHXHFJDSPQDB-OCOZRVBESA-N; MetaCyc CPD-8496
9-hentriacotene-2-one (cpd25317): formula C31H60O, charge 0, mass 448.0; SMILES CCCCCCCCCCCCCCCCCCCCC/C=C/CCCCCCC(C)=O; InChIKey OKLRTFWIXZQBRC-WCWDXBQESA-N; MetaCyc CPD-8497
9-heptacosene-2-one (cpd25318): formula C27H52O, charge 0, mass 392.0; SMILES CCCCCCCCCCCCCCCCC/C=C/CCCCCCC(C)=O; InChIKey RWUSFMFMOOOEOT-FMQUCBEESA-N; MetaCyc CPD-8498
9-nonacosene-2-one (cpd25319): formula C29H56O, charge 0, mass 420.0; SMILES CCCCCCCCCCCCCCCCCCC/C=C/CCCCCCC(C)=O; InChIKey HCCNNQOYHKAATG-QURGRASLSA-N; MetaCyc CPD-8499
2-triacontanone (cpd25320): formula C30H60O, charge 0, mass 436.0; SMILES CCCCCCCCCCCCCCCCCCCCCCCCCCCCC(C)=O; InChIKey ISKFXOKNNWWGBM-UHFFFAOYSA-N; synonyms triaconta-2-one; MetaCyc CPD-8503
(24Z)-24-Ethyl-5a-cholest-24(28)-en-3b-ol (cpd25321): formula C29H50O, charge 0, mass 414.0; SMILES C/C=C(/CC[C@@H](C)[C@H]1CC[C@H]2[C@@H]3CC[C@H]4C[C@@H](O)CC[C@]4(C)[C@H]3CC[C@]12C)C(C)C; InChIKey CQSRUKJFZKVYCY-IYGRKUFDSA-N; synonyms (3b,5a,24Z)-stigmast-24(28)-en-3-ol; 24(Z)-Ethylidene-5a-cholestan-3b-ol; 5a-Isofucostan-3b-ol; isofucostanol; MetaCyc CPD-8507
cetane (cpd25323): formula C16H34, charge 0, mass 226.0; SMILES CCCCCCCCCCCCCCCC; InChIKey DCAYPVUWAIABOU-UHFFFAOYSA-N; synonyms hexadecane; n-cetane; n-hexadecane; MetaCyc CPD-8509
nonacosanoate (cpd25324): formula C29H57O2, charge -1, mass 438.0; SMILES CCCCCCCCCCCCCCCCCCCCCCCCCCCCC(=O)[O-]; InChIKey IHEJEKZAKSNRLY-UHFFFAOYSA-M; synonyms nonacosanoic acid; MetaCyc CPD-8510
2-hydroxy-29:0 fatty acid (cpd25325): formula C29H57O3, charge -1, mass 454.0; SMILES CCCCCCCCCCCCCCCCCCCCCCCCCCCC(O)C(=O)[O-]; InChIKey YHMOKJUCCUSAKW-UHFFFAOYSA-M; synonyms 2-hydroxy-nonacosanoate; 2-hydroxynonacosanoate; MetaCyc CPD-8511
1-tritriacontanol (cpd25326): formula C33H68O, charge 0, mass 480.0; SMILES CCCCCCCCCCCCCCCCCCCCCCCCCCCCCCCCCO; InChIKey ZERSFCCIRKUIFX-UHFFFAOYSA-N; synonyms n-tritriacontanol; tritriacontanol; MetaCyc CPD-8512; reaction: Tritriacontane => 1-tritriacontanol (rxn37839)
ceromelissic acid (cpd25327): formula C33H65O2, charge -1, mass 494.0; SMILES CCCCCCCCCCCCCCCCCCCCCCCCCCCCCCCCC(=O)[O-]; InChIKey HQRWEDFDJHDPJC-UHFFFAOYSA-M; synonyms psyllic acid; tritriacontanoate; tritriacontanoic acid; MetaCyc CPD-8513
n-triacontane (cpd25328): formula C30H62, charge 0, mass 422.0; SMILES CCCCCCCCCCCCCCCCCCCCCCCCCCCCCC; InChIKey JXTPJDDICSTXJX-UHFFFAOYSA-N; synonyms triacontane; MetaCyc CPD-8514; reaction: n-triacontane => 1-Triacontanol (rxn37838)
3-methyl-pentadecane (cpd25329): formula C16H34, charge 0, mass 226.0; SMILES CCCCCCCCCCCCC(C)CC; InChIKey FWXKCXJPHSAYMK-UHFFFAOYSA-N; synonyms 3-methylpentadecane; MetaCyc CPD-8515
1-pentatriacontanol (cpd25330): formula C35H72O, charge 0, mass 508.0; SMILES CCCCCCCCCCCCCCCCCCCCCCCCCCCCCCCCCCCO; InChIKey KOZAWTKVXJYUKG-UHFFFAOYSA-N; synonyms n-pentatriacontanol; MetaCyc CPD-8516; reaction: n-pentatriacontane <=> 1-pentatriacontanol (rxn37836)
1-nonacosanol (cpd25331): formula C29H60O, charge 0, mass 424.0; SMILES CCCCCCCCCCCCCCCCCCCCCCCCCCCCCO; InChIKey PKBSGDQYUYBUDY-UHFFFAOYSA-N; synonyms nonacosanol; MetaCyc CPD-8517; reaction: Nonacosane => 1-nonacosanol (rxn37834)
15-nonacosanone (cpd25332): formula C29H58O, charge 0, mass 422.0; SMILES CCCCCCCCCCCCCCC(=O)CCCCCCCCCCCCCC; InChIKey FVKQALGTGOKSSK-UHFFFAOYSA-N; synonyms nonacosan-15-one; MetaCyc CPD-8518
corresponding carbamoyl amino acid (cpd25334): formula C9H9N2O3, charge -1, mass 194.0; SMILES NC(=O)N[C@@H](C(=O)[O-])c1ccccc1; InChIKey GIOUOHDKHHZWIQ-SSDOTTSWSA-M; synonyms N-carbamoyl-D-phenylglycine; phenylureidoacetate; phenylureidoacetic acid; MetaCyc CPD-8524; ChEBI 140758; reaction: H2O + 5-phenylhydantoin <=> H+ + corresponding carbamoyl amino acid (rxn26028)
3-D-glucuronosyl-N2-,6-disulo-beta-D-glucosamine (cpd25335): formula C12H18NO17S2, charge -3, mass 515.0; SMILES O=C([O-])[C@H]1O[C@@H](O[C@H]2[C@H](O)[C@@H](COS(=O)(=O)[O-])O[C@@H](O)[C@@H]2NS(=O)(=O)[O-])[C@H](O)[C@@H](O)[C@@H]1O; InChIKey CRPMVGCTWVCEFA-ORQOFBDUSA-K; synonyms 3-D-glucosyluronate-N2-,6-disulo-beta-D-glucosamine; MetaCyc CPD-8530; reaction: H2O + 3-D-glucuronosyl-N2-,6-disulo-beta-D-glucosamine <=> GLUCURONATE + N6-O-disulfo-D-glucosamine (rxn17974)
AP site on DNA created by glycosylase in repair process (cpd25337): MetaCyc CPD-8533; reaction: AP site on DNA created by glycosylase in repair process <=> AP site removed from DNA (rxn26014)
CPD-8536 (cpd25339): formula C23H32N5O18P2R2, charge -1; SMILES *OP(=O)([O-])OC[C@H]1O[C@@H](n2cc(C[NH2+]C3C=C[C@H](O[C@H]4O[C@H](CO)[C@@H](O)[C@H](O)[C@@H]4O)[C@@H]3O)c3c(=O)[nH]c(N)nc32)[C@H](O)[C@@H]1OP(=O)([O-])O*; synonyms D-mannosyl-4'-O-beta-queuosine at position 34 of a tRNAAsp; O-4''-alpha-D-mannosylqueuosine34 in tRNAAsp; a tRNAAsp-O-4'-beta-D-mannosylqueuosine; MetaCyc CPD-8536; reaction: GDP-mannose + tRNAs-Asp-with-queuosine <=> GDP + H+ + CPD-8536 (rxn17496)
D-galactosyl-3-(N-acetyl-beta-D-galactosaminyl)-L-serine (cpd25343): formula C17H30N2O13, charge 0, mass 470.0; SMILES CC(=O)N[C@H]1[C@H](OC[C@H]([NH3+])C(=O)[O-])O[C@H](CO)[C@H](O)[C@@H]1O[C@@H]1O[C@H](CO)[C@H](O)[C@H](O)[C@H]1O; InChIKey XDMCWZFLLGVIID-GYLMZYTBSA-N; MetaCyc CPD-8545
CPD-8548 (cpd25344): formula C5H9O5R, charge 0; SMILES *C1OC(O)[C@@H](O)[C@H](O)C1O; synonyms a D-threo-aldose; MetaCyc CPD-8548; reaction: NAD + CPD-8548 <=> NADH + H+ + CPD-8549 (rxn19382)
CPD-8549 (cpd25345): formula C5H7O5R, charge 0; SMILES *C1OC(=O)[C@@H](O)[C@H](O)C1O; synonyms a (2S,3R)-aldono-1,5-lactone; a D-threo-aldono-1,5-lactone; MetaCyc CPD-8549; reaction: NAD + CPD-8548 <=> NADH + H+ + CPD-8549 (rxn19382)
CPD-8550 (cpd25346): formula C3H4NO2R3, charge 0; SMILES *[NH2+]C(*)C(*)C(=O)[O-]; synonyms a substituted beta-amino acid; MetaCyc CPD-8550; ChEBI 140347; reaction: H2O + Beta-Lactams <=> CPD-8550 (rxn19231)
CPD-8574 (cpd25349): formula C4H6O2, charge 0, mass 86.0; SMILES O=C1CCCO1; InChIKey YEJRWHAVMIAJKC-UHFFFAOYSA-N; MetaCyc CPD-8574; reaction: H2O + CPD-8574 <=> 2 H+ + CPD-8575 (rxn17380)
CPD-8580 (cpd25351): formula C6H14N2OR2, charge 2; SMILES *[NH2+][C@@H](CCCC[NH3+])C(*)=O; synonyms a [calmodulin] L-lysine; MetaCyc CPD-8580; reaction: S-Adenosyl-L-methionine + CPD-8580 <=> S-Adenosyl-homocysteine + H+ + CPD-8581 (rxn17423)